# MAD1L1
Organism: Homo sapiens

Complexes listed under this subunit:
MAD1L1 homodimer complex: MAD1L1 x2 [CORUM, ComplexPortal, PDB; PMID 9546394, 14755292, 22898774; PDB:4dzo]